ZBTB38 (zinc finger and BTB domain containing 38)
Homo sapiens, CollecTRI2

Regulator class: DNA-binding transcription factor
Content: signed links from curated resources and from text mining of abstracts (ExTRI2); counts in brackets are statements of an increase or a decrease

Activated targets (6):
- ATG101 (autophagy related 101): ExTRI2; PMID 30075197
- DKK1 (dickkopf Wnt signaling pathway inhibitor 1): ExTRI2 (3 up, 0 down); PMID 34697293
- MAP1LC3B (microtubule associated protein 1 light chain 3 beta): ExTRI2; PMID 30075197
- PIK3C2A (phosphatidylinositol-4-phosphate 3-kinase catalytic subunit type 2 alpha): ExTRI2; PMID 30697495
- RB1CC1 (RB1 inducible coiled-coil 1): ExTRI2 (3 up, 0 down); PMID 30697495, 30075197
- TH (tyrosine hydroxylase): ExTRI2, GEREDB (2 up, 0 down); PMID 15713629

Repressed targets (10):
- CASP9 (caspase 9): ExTRI2; PMID 18375381
- CDKN1C (cyclin dependent kinase inhibitor 1C): ExTRI2 (0 up, 2 down); PMID 30310057
- IL1RN (interleukin 1 receptor antagonist): ExTRI2; PMID 30343694
- MESP1 (mesoderm posterior bHLH transcription factor 1): ExTRI2 (0 up, 4 down); PMID 27659197
- MYOG (myogenin): ExTRI2, NTNU Curated (0 up, 6 down); PMID 21625269
- NANOG (Nanog homeobox): ExTRI2 (3 up, 1 down); PMID 35297517, 22315219
- NUP62 (nucleoporin 62): ExTRI2; PMID 30075197
- PRPH2 (peripherin 2): ExTRI2; PMID 16115196
- SOX2 (SRY-box transcription factor 2): ExTRI2 (2 up, 1 down); PMID 35297517
- TBX1 (T-box transcription factor 1): ExTRI2; PMID 27659197

Targets with no sign in the literature, given a positive sign by the database's default rules (6):
- PTEN (phosphatase and tensin homolog): ExTRI2; PMID 30697495
- MDM2 (MDM2 proto-oncogene): ExTRI2; PMID 30697495
- GADD45A (growth arrest and DNA damage inducible alpha): ExTRI2; PMID 30697495
- ATM (ATM serine/threonine kinase): ExTRI2; PMID 30697495
- ATR (ATR checkpoint kinase): ExTRI2; PMID 30697495
- MCM10 (minichromosome maintenance 10 replication initiation factor): ExTRI2; PMID 35178492
